IFNG-IFNGR1-IFNGR2 complex
Homo sapiens, CORUM

The homodimeric ligand IFN-gamma (IFNG) interacts with IFNGRalpha, whereas IFNGRbeta is not directly associated with the IFN-gamma dimer (PMID:10986460). IFNG induces the assembly of a receptor complex that contains two receptor alpha subunits (IFNGR1) and one to two receptor beta subunits (PMID:8649432). Following IFNG receptor ligation, the receptor-ligand complex is internalized and enters an acidified compartment. Within this compartment, the complex dissociates and free IFNG is trafficked to the lysosome where it is degraded (PMID:9143700). 30623346

Synonyms: IFNgamma-IFNgammaR-alpha-IFN-gamma-Rbeta complex
Functions: cytokine-mediated signaling pathway; response to type II interferon; innate immune response; regulation of receptor signaling pathway via JAK-STAT; defense response to virus; type II interferon-mediated signaling pathway
Drugs: The monoclonal antibody emapalumab binds free and receptor-bound interferon-gamma and neutralizes its biologic activity. Emapalumab is used to trat primary hemophagocytic lymphohistiocytosis (PMID: 29300693).
Cell line: in vitro; human genes expressed in E.coli
Purification: x-ray crystallography
Reference: PMID 10986460

Subunits (3):
- IFNGR2 (interferon gamma receptor 2): Interferon gamma receptor 2
- IFNG (interferon gamma): Interferon gamma
- IFNGR1 (interferon gamma receptor 1): Interferon gamma receptor 1
